Pathway: siroheme biosynthesis
Organism: Hahella chejuensis (strain KCTC 2396)

Class: Porphyrin-containing compound metabolism

Sub-pathway: precorrin-2 from uroporphyrinogen III
Step 1 of 1: Siroheme synthase, gene cysG (HCH_02450), UniProt Q2SJB7, EC 2.1.1.107, 1.3.1.76, 4.99.1.4
  uroporphyrinogen III + 2 S-adenosyl-L-methionine = precorrin-2 + 2 S-adenosyl-L-homocysteine + H(+) [RHEA:32459]
  precorrin-2 + NAD(+) = sirohydrochlorin + NADH + 2 H(+) [RHEA:15613]
  siroheme + 2 H(+) = sirohydrochlorin + Fe(2+) [RHEA:24360]
  Evidence for the pathway: by sequence model

Sub-pathway: sirohydrochlorin from precorrin-2
Step 1 of 1: Siroheme synthase, gene cysG (HCH_02450), UniProt Q2SJB7, EC 2.1.1.107, 1.3.1.76, 4.99.1.4
  uroporphyrinogen III + 2 S-adenosyl-L-methionine = precorrin-2 + 2 S-adenosyl-L-homocysteine + H(+) [RHEA:32459]
  precorrin-2 + NAD(+) = sirohydrochlorin + NADH + 2 H(+) [RHEA:15613]
  siroheme + 2 H(+) = sirohydrochlorin + Fe(2+) [RHEA:24360]
  Function: Multifunctional enzyme that catalyzes the SAM-dependent methylations of uroporphyrinogen III at position C-2 and C-7 to form precorrin-2 via precorrin-1. Then it catalyzes the NAD-dependent ring dehydrogenation of precorrin-2 to yield sirohydrochlorin. Finally, it catalyzes the ferrochelation of sirohydrochlorin to yield siroheme.
  Evidence for the pathway: by sequence model

Sub-pathway: siroheme from sirohydrochlorin
Step 1 of 1: Siroheme synthase, gene cysG (HCH_02450), UniProt Q2SJB7, EC 2.1.1.107, 1.3.1.76, 4.99.1.4
  uroporphyrinogen III + 2 S-adenosyl-L-methionine = precorrin-2 + 2 S-adenosyl-L-homocysteine + H(+) [RHEA:32459]
  precorrin-2 + NAD(+) = sirohydrochlorin + NADH + 2 H(+) [RHEA:15613]
  siroheme + 2 H(+) = sirohydrochlorin + Fe(2+) [RHEA:24360]
  Function: Multifunctional enzyme that catalyzes the SAM-dependent methylations of uroporphyrinogen III at position C-2 and C-7 to form precorrin-2 via precorrin-1. Then it catalyzes the NAD-dependent ring dehydrogenation of precorrin-2 to yield sirohydrochlorin. Finally, it catalyzes the ferrochelation of sirohydrochlorin to yield siroheme.
  Evidence for the pathway: by sequence model
